One subsystem of OptFlux repository model iCM925, a genome-scale metabolic model of an organism that the file does not name: 2 reactions and 1 gene.

1. DAGK_CB
   12dgr_CB + atp -> adp + h + pa_CB  (cytoplasm)
   Genes: Cbei_0844

2. PAPA_CB
   h2o + pa_CB <-> 12dgr_CB + pi  (cytoplasm)
   Genes: Cbei_0844

Subsystem: Glycerolipid metabolism /// Glycerophospholipid metabolism